Pathway: Sphingolipid metabolism
KEGG reference pathway map00600
Class: Metabolism > Lipid metabolism

## Sphingosine biosynthesis (module M00099)
(1) Palmitoyl-CoA => 3-Dehydrosphinganine. Reaction R01281: Palmitoyl-CoA + L-Serine <=> 3-Dehydrosphinganine + CoA + CO2 [EC 2.3.1.50]. Catalysed by serine palmitoyltransferase (SPT, spt, K00654). Genes: human SPTLC1, SPTLC3, SPTLC2; budding yeast LCB2, LCB1; Arabidopsis SPT1, AT3G48790, LCB1, LCB2.
(2) 3-Dehydrosphinganine => Sphinganine. Reaction R02978: Sphinganine + NADP+ <=> 3-Dehydrosphinganine + NADPH + H+ [EC 1.1.1.102]. Catalysed by 3-dehydrosphinganine reductase (KDSR, kdsr, K04708). Genes: human KDSR; budding yeast TSC10; Arabidopsis TSC10A, TSC10B.
(3) Sphinganine => Dihydroceramide. Reaction R06517: Acyl-CoA + Sphinganine <=> CoA + Dihydroceramide [EC 2.3.1.24, 2.3.1.291, 2.3.1.297, 2.3.1.298, 2.3.1.299]. Catalysed by very-long-chain ceramide synthase (LAG1, LAC1, K04709); sphingoid base N-stearoyltransferase (CERS1, LASS1, K04710); sphingoid base N-palmitoyltransferase (CERS5_6, LASS5_6, K23727); very-long-chain ceramide synthase (CERS2_4, LASS2_4, K24621); very-long-chain ceramide synthase / ultra-long-chain ceramide synthase (CERS3, LASS3, K24622); very-long-chain ceramide synthase (LOH1_3, K28194); ceramide synthase (LOH2, K28195). Genes: human CERS1, CERS3, CERS6, CERS2, CERS4, CERS5; budding yeast LAG1, LAC1; Arabidopsis LAG13, AT1G26200, LAG1, LOH2.
(4) Dihydroceramide => N-Acylsphingosine. Reaction R06519: Dihydroceramide + 2 Ferrocytochrome b5 + Oxygen + 2 H+ <=> N-Acylsphingosine + 2 Ferricytochrome b5 + 2 H2O [EC 1.14.19.17]. Catalysed by sphingolipid 4-desaturase/C4-monooxygenase (DEGS, K04712). Genes: human DEGS2, DEGS1; Arabidopsis DES-1-LIKE.
(5) N-Acylsphingosine => Sphingosine. Reaction R01494: N-Acylsphingosine + H2O <=> Fatty acid + Sphingosine [EC 3.5.1.23]. Catalysed by alkaline ceramidase (ACER1_2, ASAH3, K01441); acid ceramidase (ASAH1, K12348); neutral ceramidase (ASAH2, K12349). Genes: human ACER1, ACER2, ASAH1, ASAH2; Arabidopsis AT1G07380, AT2G38010, AT5G58980.

## Lactosylceramide biosynthesis (module M00066)
(1) N-Acylsphingosine => Glucosylceramide. Reaction R01497: UDP-glucose + N-Acylsphingosine <=> UDP + Glucosylceramide [EC 2.4.1.80]. Catalysed by ceramide glucosyltransferase (UGCG, K00720). Genes: human UGCG.
(2) Glucosylceramide => Lactosylceramide. Reaction R03354: Glucosylceramide + UDP-alpha-D-galactose <=> Lactosylceramide + UDP [EC 2.4.1.274]. Catalysed by beta-1,4-galactosyltransferase 6 (B4GALT6, K07553); beta-1,4-galactosyltransferase 5 (B4GALT5, K09905). Genes: human B4GALT6, B4GALT5.

## Sphingosine degradation (module M00100)
(1) Sphingosine => Sphingosine 1-phosphate. Reaction R01926: Sphingosine + ATP <=> Sphingosine 1-phosphate + ADP [EC 2.7.1.91]. Catalysed by sphingosine kinase (SPHK, K04718). Genes: human SPHK2, SPHK1; budding yeast LCB5, LCB4; Arabidopsis SPHK2, SPHK1.
(2) Sphingosine 1-phosphate => Ethanolamine phosphate. Reaction R06516: Sphingosine 1-phosphate <=> Ethanolamine phosphate + Hexadecenal [EC 4.1.2.27, 4.1.2.-]. Catalysed by sphinganine-1-phosphate aldolase (SGPL1, DPL1, K01634). Genes: human SGPL1; budding yeast DPL1; Arabidopsis DPL1.

## Further reactions
3-Dehydrosphinganine => Oxidized ceramide. Reaction R13552: 3-Dehydrosphinganine + Acyl-CoA <=> Oxidized ceramide + CoA [EC 2.3.1.-]. Catalysed by bacterial ceramide synthase (bcerS, K28560). Genes: E. coli yghO.
Reaction R13564: Oxidized ceramide <=> Dihydroceramide [EC 1.-.-.-]. Catalysed by ceramide reductase (cerR, K28561).
Dihydroceramide => Sphinganine. Reaction R06518: Dihydroceramide + H2O <=> Fatty acid + Sphinganine [EC 3.5.1.23]. Catalysed by dihydroceramidase (ACER3, YDC1, K04711); acid ceramidase (ASAH1, K12348); neutral ceramidase (ASAH2, K12349). Genes: human ACER3, ASAH1, ASAH2; budding yeast YDC1; Arabidopsis ATCES1, AT1G07380, AT2G38010, AT5G58980.
Sphinganine => Sphinganine 1-phosphate. Reaction R02976: ATP + Sphinganine <=> ADP + Sphinganine 1-phosphate [EC 2.7.1.91]. Catalysed by sphingosine kinase (SPHK, K04718). Genes: human SPHK2, SPHK1; budding yeast LCB5, LCB4; Arabidopsis SPHK2, SPHK1.
Sphinganine 1-phosphate => Ethanolamine phosphate. Reaction R02464: Sphinganine 1-phosphate <=> Ethanolamine phosphate + Hexadecanal [EC 4.1.2.27]. Catalysed by sphinganine-1-phosphate aldolase (SGPL1, DPL1, K01634). Genes: human SGPL1; budding yeast DPL1; Arabidopsis DPL1.
Sphinganine 1-phosphate => Sphinganine. Reaction R06520: Sphinganine 1-phosphate + H2O <=> Sphinganine + Orthophosphate [EC 3.1.3.4, 3.1.3.-]. Catalysed by phospholipid phosphatase (PLPP1_2_3, K01080); sphingosine-1-phosphate phosphatase 1 (SGPP1, K04716); sphingosine-1-phosphate phosphotase 2 (SGPP2, K04717); dihydrosphingosine 1-phosphate phosphatase (LCB3, YSR3, K23451). Genes: human PLPP1, PLPP2, PLPP3, SGPP1, SGPP2; budding yeast LCB3, YSR3.
Sphinganine => Phytosphingosine. Reaction R06525: Sphinganine + 2 Ferrocytochrome b5 + Oxygen + 2 H+ <=> Phytosphingosine + 2 Ferricytochrome b5 + H2O [EC 1.14.18.5]. Catalysed by sphinganine C4-monooxygenase (SUR2, K04713). Genes: budding yeast SUR2; Arabidopsis SBH2, SBH1.
Phytosphingosine => Phytoceramide. Reaction R06527: C26-CoA + Phytosphingosine <=> CoA + Phytoceramide [EC 2.3.1.297]. Catalysed by very-long-chain ceramide synthase (LAG1, LAC1, K04709). Genes: budding yeast LAG1, LAC1.
Phytoceramide => Phytosphingosine. Reaction R06528: Phytoceramide + H2O <=> Fatty acid + Phytosphingosine [EC 3.5.1.23]. Catalysed by phytoceramidase (YPC1, K05848); acid ceramidase (ASAH1, K12348); neutral ceramidase (ASAH2, K12349). Genes: human ASAH1, ASAH2; budding yeast YPC1; Arabidopsis AT1G07380, AT2G38010, AT5G58980.
Dihydroceramide => Phytoceramide. Reaction R06526: Dihydroceramide + 2 Ferrocytochrome b5 + Oxygen + 2 H+ <=> Phytoceramide + 2 Ferricytochrome b5 + H2O [EC 1.14.18.5]. Catalysed by sphinganine C4-monooxygenase (SUR2, K04713). Genes: budding yeast SUR2; Arabidopsis SBH2, SBH1.
N-Acylsphingosine => Ceramide 1-phosphate. Reaction R01495: ATP + N-Acylsphingosine <=> ADP + Ceramide 1-phosphate [EC 2.7.1.138]. Catalysed by ceramide kinase (CERK, K04715). Genes: human CERK; Arabidopsis ACD5.
Ceramide 1-phosphate => N-Acylsphingosine. Reaction R06522: Ceramide 1-phosphate + H2O <=> N-Acylsphingosine + Orthophosphate [EC 3.1.3.4, 3.1.3.-]. Catalysed by phospholipid phosphatase (PLPP1_2_3, K01080); sphingosine-1-phosphate phosphatase 1 (SGPP1, K04716); sphingosine-1-phosphate phosphotase 2 (SGPP2, K04717). Genes: human PLPP1, PLPP2, PLPP3, SGPP1, SGPP2.
N-Acylsphingosine => Galactosylceramide. Reaction R01500: UDP-alpha-D-galactose + N-Acylsphingosine <=> UDP + Galactosylceramide [EC 2.4.1.47]. Catalysed by ceramide galactosyltransferase (CGT, UGT8, K04628). Genes: human UGT8.
Galactosylceramide => N-Acylsphingosine. Reaction R03617: Galactosylceramide + H2O <=> D-Galactose + N-Acylsphingosine [EC 3.2.1.46, 3.2.1.62]. Catalysed by galactosylceramidase (GALC, K01202). Genes: human GALC.
N-Acylsphingosine => Ceramide phosphoethanolamine. Reaction R01503: CDP-ethanolamine + N-Acylsphingosine <=> CMP + Ceramide phosphoethanolamine [EC 2.7.8.48, 2.7.8.-]. Catalysed by ceramide phosphoethanolamine synthase (CPES, K26283).
N-Acylsphingosine => Sphingomyelin. Reaction R01891: CDP-choline + N-Acylsphingosine <=> CMP + Sphingomyelin [EC 2.7.8.3]. Enzyme: ceramide cholinephosphotransferase.
Sphingomyelin => N-Acylsphingosine. Reaction R02541: Sphingomyelin + H2O <=> N-Acylsphingosine + Choline phosphate [EC 3.1.4.12]. Catalysed by sphingomyelin phosphodiesterase (sph, K01117); sphingomyelin phosphodiesterase (SMPD1, ASM, K12350); sphingomyelin phosphodiesterase 2 (SMPD2, K12351); sphingomyelin phosphodiesterase 3 (SMPD3, K12352); sphingomyelin phosphodiesterase 4 (SMPD4, K12353); ectonucleotide pyrophosphatase/phosphodiesterase family member 7 (ENPP7, K12354); sphingomyelin phosphodiesterase (spmT, K28874). Genes: human SMPD1, SMPD2, SMPD3, SMPD4, ENPP7; budding yeast ISC1.
N-Acylsphingosine => Ceramide 2-aminoethylphosphonate. Reaction R04921: CMP-2-aminoethylphosphonate + N-Acylsphingosine <=> Ceramide 2-aminoethylphosphonate + CMP [EC 2.7.8.-].
N-Acylsphingosine <=> Sphingomyelin. Reaction R08969: N-Acylsphingosine + Phosphatidylcholine <=> Sphingomyelin + 1,2-Diacyl-sn-glycerol [EC 2.7.8.27]. Catalysed by sphingomyelin synthase / ceramide phosphoethanolamine synthase / phosphatidylethanolamine phospholipase C (SGMS, K04714). Genes: human SGMS2, SGMS1.
Sphingomyelin => Ceramide 1-phosphate. Reaction R02542: Sphingomyelin + H2O <=> Choline + Ceramide 1-phosphate [EC 3.1.4.41]. Catalysed by sphingomyelin phosphodiesterase D (SMaseD, K01123).
N-Acylsphingosine => Ceramide phosphoethanolamine. Reaction R13541: Phosphatidylethanolamine + N-Acylsphingosine <=> Ceramide phosphoethanolamine + 1,2-Diacyl-sn-glycerol [EC 2.7.8.48]. Catalysed by sphingomyelin synthase / ceramide phosphoethanolamine synthase / phosphatidylethanolamine phospholipase C (SGMS, K04714); ceramide phosphoethanolamine synthase / phosphatidylethanolamine phospholipase C (SAMD8, K22697). Genes: human SGMS2, SGMS1, SAMD8.
Galactosylceramide => Digalactosylceramide. Reaction R04016: Galactosylceramide + UDP-alpha-D-galactose <=> Digalactosylceramide + UDP [EC 2.4.1.-].
Digalactosylceramide => Galactosylceramide. Reaction R04019: Digalactosylceramide + H2O <=> Galactosylceramide + D-Galactose [EC 3.2.1.22]. Catalysed by alpha-galactosidase (GLA, K01189); alpha-galactosidase (melA, K07406); alpha-galactosidase (galA, rafA, K07407). Genes: human GLA; Arabidopsis AT3G56310, AGAL2, AGAL1; E. coli melA.
Galactosylceramide => Sulfatide. Reaction R04017: 3'-Phosphoadenylyl sulfate + Galactosylceramide <=> Adenosine 3',5'-bisphosphate + Sulfatide [EC 2.8.2.11]. Catalysed by galactosylceramide sulfotransferase (GAL3ST1, K01019). Genes: human GAL3ST1.
Sulfatide => Galactosylceramide. Reaction R04856: Sulfatide + H2O <=> Galactosylceramide + Sulfate [EC 3.1.6.1, 3.1.6.8]. Catalysed by arylsulfatase (atsA, aslA, K01130); arylsulfatase A (ARSA, K01134). Genes: human ARSA; E. coli aslA.
Digalactosylceramide => Digalactosylceramide sulfate. Reaction R05105: 3'-Phosphoadenylyl sulfate + Digalactosylceramide <=> Adenosine 3',5'-bisphosphate + Digalactosylceramide sulfate [EC 2.8.2.11]. Catalysed by galactosylceramide sulfotransferase (GAL3ST1, K01019). Genes: human GAL3ST1.
Sphingosine => N-Acylsphingosine. Reaction R01496: Acyl-CoA + Sphingosine <=> CoA + N-Acylsphingosine [EC 2.3.1.24, 2.3.1.291, 2.3.1.297, 2.3.1.298, 2.3.1.299]. Catalysed by sphingoid base N-stearoyltransferase (CERS1, LASS1, K04710); sphingoid base N-palmitoyltransferase (CERS5_6, LASS5_6, K23727); very-long-chain ceramide synthase (CERS2_4, LASS2_4, K24621); very-long-chain ceramide synthase / ultra-long-chain ceramide synthase (CERS3, LASS3, K24622); very-long-chain ceramide synthase (LOH1_3, K28194); ceramide synthase (LOH2, K28195). Genes: human CERS1, CERS3, CERS6, CERS2, CERS4, CERS5; Arabidopsis LAG13, AT1G26200, LAG1, LOH2.
Sphingosine => Psychosine. Reaction R01928: UDP-alpha-D-galactose + Sphingosine <=> UDP + Psychosine [EC 2.4.1.23, 2.4.1.47]. Catalysed by ceramide galactosyltransferase (CGT, UGT8, K04628). Genes: human UGT8.
Psychosine => Sphingosine. Reaction R13179: Psychosine + H2O <=> D-Galactose + Sphingosine [EC 3.2.1.46]. Catalysed by galactosylceramidase (GALC, K01202). Genes: human GALC.
Sphingosine => Sphingosyl-phosphocholine. Reaction R01929: CDP-choline + Sphingosine <=> CMP + Sphingosyl-phosphocholine [EC 2.7.8.10]. Enzyme: sphingosine cholinephosphotransferase.
Sphingosyl-phosphocholine => Sphingomyelin. Reaction R02543: Acyl-CoA + Sphingosyl-phosphocholine <=> CoA + Sphingomyelin [EC 2.3.1.24]. Enzyme: sphingosine N-acyltransferase.
Glucosylceramide => N-Acylsphingosine. Reaction R01498: Glucosylceramide + H2O <=> D-Glucose + N-Acylsphingosine [EC 3.2.1.45, 3.2.1.62]. Catalysed by glucosylceramidase (GBA, srfJ, K01201); non-lysosomal glucosylceramidase (GBA2, K17108). Genes: human GBA1, GBA2; Arabidopsis AT1G33700, AT3G24180, AT4G10060, AT5G49900.
Lactosylceramide => Glucosylceramide. Reaction R03355: Lactosylceramide + H2O <=> Glucosylceramide + D-Galactose [EC 3.2.1.23]. Catalysed by beta-galactosidase (lacZ, K01190); beta-galactosidase (GLB1, ELNR1, K12309). Genes: human GLB1; Arabidopsis AT3G54440, BGAL17, BGAL2; E. coli lacZ.
Lactosylceramide => Lactosylceramide sulfate. Reaction R12960: 3'-Phosphoadenylyl sulfate + Lactosylceramide <=> Adenosine 3',5'-bisphosphate + Lactosylceramide sulfate [EC 2.8.2.11]. Catalysed by galactosylceramide sulfotransferase (GAL3ST1, K01019). Genes: human GAL3ST1.
Lactosylceramide sulfate => Lactosylceramide. Reaction R12961: Lactosylceramide sulfate + H2O <=> Lactosylceramide + Sulfate [EC 3.1.6.8]. Catalysed by arylsulfatase A (ARSA, K01134). Genes: human ARSA.
Lactosylceramide sulfate => Gangliotriaosylceramide-II3 sulfate. Reaction R12962: UDP-N-acetyl-D-galactosamine + Lactosylceramide sulfate <=> UDP + Gangliotriaosylceramide-II3 sulfate [EC 2.4.1.92]. Catalysed by (N-Acetylneuraminyl)-galactosylglucosylceramide N-acetylgalactosaminyltransferase (B4GALNT1, GALGT, K00725). Genes: human B4GALNT1.
Gangliotriaosylceramide-II3 sulfate => Lactosylceramide sulfate. Reaction R12963: Gangliotriaosylceramide-II3 sulfate + H2O <=> Lactosylceramide sulfate + N-Acetyl-D-galactosamine [EC 3.2.1.52]. Catalysed by hexosaminidase (HEXA_B, K12373). Genes: human HEXA, HEXB; Arabidopsis HEXO2, HEXO3, HEXO1.
Sphingosine 1-phosphate => Sphingosine. Reaction R06521: Sphingosine 1-phosphate + H2O <=> Sphingosine + Orthophosphate [EC 3.1.3.4, 3.1.3.-]. Catalysed by phospholipid phosphatase (PLPP1_2_3, K01080); sphingosine-1-phosphate phosphatase 1 (SGPP1, K04716); sphingosine-1-phosphate phosphotase 2 (SGPP2, K04717). Genes: human PLPP1, PLPP2, PLPP3, SGPP1, SGPP2.
GM4 => Galactosylceramide. Reaction R04018: Galactosylceramide + N-Acetylneuraminate <=> GM4 + H2O [EC 3.2.1.18]. Catalysed by sialidase-1 (NEU1, K01186); sialidase-2/3/4 (NEU2_3_4, K12357); sialidase (nanH, K23550). Genes: human NEU1, NEU3, NEU4, NEU2.
Globoside => alpha-D-Galactosyl-(1->4)-beta-D-galactosyl-(1->4)-beta-D-glucosyl-(1<->1)-ceramide. Reaction R04184: alpha-D-Galactosyl-(1->4)-beta-D-galactosyl-(1->4)-beta-D-glucosyl-(1<->1)-ceramide + N-Acetyl-D-galactosamine <=> Globoside + H2O [EC 3.2.1.52]. Catalysed by hexosaminidase (HEXA_B, K12373). Genes: human HEXA, HEXB; Arabidopsis HEXO2, HEXO3, HEXO1.
alpha-D-Galactosyl-(1->4)-beta-D-galactosyl-(1->4)-beta-D-glucosyl-(1<->1)-ceramide => Lactosylceramide. Reaction R03618: alpha-D-Galactosyl-(1->4)-beta-D-galactosyl-(1->4)-beta-D-glucosyl-(1<->1)-ceramide + H2O <=> D-Galactose + Lactosylceramide [EC 3.2.1.22, 3.2.1.47]. Catalysed by alpha-galactosidase (GLA, K01189); alpha-galactosidase (melA, K07406); alpha-galactosidase (galA, rafA, K07407). Genes: human GLA; Arabidopsis AT3G56310, AGAL2, AGAL1; E. coli melA.
D-Galactosyl-N-acetyl-D-galactosaminyl-(N-acetylneuraminyl)-D-galactosyl-D-glucosylceramide => N-Acetyl-D-galactosaminyl-(N-acetylneuraminyl)-D-galactosyl-D-glucosylceramide. Reaction R04633: D-Galactosyl-N-acetyl-D-galactosaminyl-(N-acetylneuraminyl)-D-galactosyl-D-glucosylceramide + H2O <=> N-Acetyl-D-galactosaminyl-(N-acetylneuraminyl)-D-galactosyl-D-glucosylceramide + D-Galactose [EC 3.2.1.23]. Catalysed by beta-galactosidase (GLB1, ELNR1, K12309). Genes: human GLB1; Arabidopsis BGAL17, BGAL2.
N-Acetyl-D-galactosaminyl-(N-acetylneuraminyl)-D-galactosyl-D-glucosylceramide => GM3. Reaction R04586: N-Acetyl-D-galactosaminyl-(N-acetylneuraminyl)-D-galactosyl-D-glucosylceramide + H2O <=> GM3 + N-Acetyl-D-galactosamine [EC 3.2.1.52]. Catalysed by hexosaminidase (HEXA_B, K12373). Genes: human HEXA, HEXB; Arabidopsis HEXO2, HEXO3, HEXO1.
GM3 => Lactosylceramide. Reaction R03491: Lactosylceramide + N-Acetylneuraminate <=> GM3 + H2O [EC 3.2.1.18]. Catalysed by sialidase-1 (NEU1, K01186); sialidase-2/3/4 (NEU2_3_4, K12357). Genes: human NEU1, NEU3, NEU4, NEU2.
GA1 => GA2. Reaction R05112: GA1 + H2O <=> GA2 + D-Galactose [EC 3.2.1.23]. Catalysed by beta-galactosidase (GLB1, ELNR1, K12309). Genes: human GLB1; Arabidopsis BGAL17, BGAL2.
GA2 => Lactosylceramide. Reaction R03492: GA2 + H2O <=> Lactosylceramide + N-Acetyl-D-galactosamine [EC 3.2.1.52]. Catalysed by hexosaminidase (HEXA_B, K12373). Genes: human HEXA, HEXB; Arabidopsis HEXO2, HEXO3, HEXO1.
D-Glucosylsphingosine => Sphingosine. Reaction R13178: D-Glucosylsphingosine + H2O <=> D-Glucose + Sphingosine [EC 3.2.1.45]. Catalysed by glucosylceramidase (GBA, srfJ, K01201); non-lysosomal glucosylceramidase (GBA2, K17108). Genes: human GBA1, GBA2; Arabidopsis AT1G33700, AT3G24180, AT4G10060, AT5G49900.

## Other orthologs on the map
saposin (PSAP, SGP1, K12382): human PSAP, PSAPL1
ganglioside GM2 activator (GM2A, K12383): human GM2A

## Other compounds on the map
L-Serine (C00065)

## Modules
Lactosylceramide biosynthesis (M00066)
Sphingosine biosynthesis (M00099)
Sphingosine degradation (M00100)
Sulfoglycolipids biosynthesis, ceramide/1-alkyl-2-acylglycerol => sulfatide/seminolipid (M00067)
Ceramide biosynthesis (M00094)

## Network elements (human)
Hydrolysis of lactosylceramide (N00640)
Saposin stimulation of GBA and GALC (N00642)
Hydrolysis of galabiosylceramide (N00644)
Hydrolysis of galactosylceramide sulfate (N00647)
Hydrolysis of sphingomyelin (N00649)
Hydrolysis of globoside (N01709)
Hydrolysis of ganglioside (N01710)
Hydrolysis of GA1 (N01711)
Hydrolysis of psychosine (N01712)

## Related pathways
Glycine, serine and threonine metabolism (map00260)
Glycosphingolipid biosynthesis - lacto and neolacto series (map00601)
Glycosphingolipid biosynthesis - globo and isoglobo series (map00603)
Glycosphingolipid biosynthesis - ganglio series (map00604)

## Cross-references
GO: 0006665

## References
Merrill AH Jr. De novo sphingolipid biosynthesis: a necessary, but dangerous, pathway. J Biol Chem 277:25843-6 (2002) doi:10.1074/jbc.R200009200
Tani M et al. Purification and characterization of a neutral ceramidase from mouse liver. A single protein catalyzes the reversible reaction in which ceramide is both hydrolyzed and synthesized. J Biol Chem 275:3462-8 (2000) doi:10.1074/jbc.275.5.3462
Hannun YA et al. Enzymes of sphingolipid metabolism: from modular to integrative signaling. Biochemistry 40:4893-903 (2001) doi:10.1021/bi002836k
Merrill AH Jr and Wang E. Enzymes of ceramide biosynthesis. Methods Enzymol 209:427-37 (1992) PMID:1495423
Hirschberg K et al. The long-chain sphingoid base of sphingolipids is acylated at the cytosolic surface of the endoplasmic reticulum in rat liver. Biochem J 290 ( Pt 3):751-7 (1993) PMID:8457204
Dickson RC and Lester RL. Metabolism and selected functions of sphingolipids in the yeast Saccharomyces cerevisiae. Biochim Biophys Acta 1438:305-21 (1999) doi:10.1016/S1388-1981(99)00068-2
PubMed ids linked to this entry: 10366774, 10652340, 11305904, 12011104, 1495423, 8457204
